pentabromodiphenyl ether (part 1 of 2)
Gadus morhua, Comparative Toxicogenomics Database, MeSH C086401

Pentabromodiphenyl ether results in increased expression of mRNA:
- AARS1, AFDNA, AIFM1, ANKFY1, AP1AR, AP1G1, APLP1, APPA, ARHGAP35B, ARHGAP46A, ARHGAP5, ASCC3, ASNS, ATAD3, ATP2A2B, BCL2L13, CACHD1, CACNA2D1A, CALR, CALR3A, CALR3B, CANX, CARM1, CARS1, CCDC186, CD81A, CEBPZ, CLPTM1L, CNPY1, COPB2, CPDA, CRELD2, DCAF8, DDB1, DDOST, DDX1, DDX23, DEPTOR, DERL1, DNAJB11, DYNC1H1, ECPAS, EDEM1, EIF3BA, EIF3S10, ELL2, ERGIC3, ERO1B, ERP44, EXOC4, EXT2, FAM98A, FARSA, FERMT2, FKBP5, FLII, FMNL2A, FNDC3BA, FOXJ3, FXR2, FYCO1A, GALNT11, GALNT2, GANABB, GAPVD1, GBE1B, GCN1, GFPT1, GMPS, GNA11B, GORASP1, GTPBP4, HDLBPA, HERPUD1, HHIP, HNF1BA, HSPA5, HSPD1, HYOU1, IARS1, IPO11, KAT2A, KDELR2B, KIAA0319L, KIF3B, KLHL15, KPNB1, LAMC1, LARS1B, LRPAP1, MAN1A2, MAN1B1B, MANF, MARS1, MBTPS1, MPDU1B, MTDH, MTR, MTTP, NCKAP1, NDC1, NECTIN2, NFIXA, NLE1, NTN1A, NUP205, OPA1, P4HB, PARP1, PDIA3, PDIA4, PDIA5, PDIA6, PGM3, PIGG, PKN1A, PLXND1, POLD3, POLR2A, POLR3A, PPP1R10, PRKCSH, PRMT7, PRPF8, PTPN11A, PURAB, PYCR1B, QARS1, RAB1BA, RABEP1, RABGGTB, RPN1, RPN2, RRP12, SAMM50L, SCAP, SDF2L1, SEC16A, SEC24D, SEC63, SEL1L, SELENOI, SEMA4BA, SHMT2, SLC17A9B, SLC1A4, SLC71A1-2, SLC7A5, SMC3, SND1 (PMID 37528559)
- SNRNP200, SNX27A, SPATS2, SPTBN1, SRP68, STT3A, SUPT16H, SUPV3L1, SYPL1, SYVN1, TBC1D22A, TBC1D23, TCF3B, TENM3, TENT4B, TEX261, TINAGL1, TLCD4B, TM9SF4, TMED9, TMEM62, TMEM87B, TMTC3, TPP2, TRAM1, UAP1, UBA1, UBE2G1B, UBR1, UGGT1, UGP2B, USP15, VARS1, VAT1, VPS18, VPS26A, WDR43, WWP1, XPO4, XPOT, ZMIZ1A (PMID 37528559)

Pentabromodiphenyl ether results in decreased expression of mRNA:
- ACACB, AKIRIN2, AMACR, ANKLE2, ANKS3, AP4M1, ARFIP1, ARHGEF37, ASB8, ASMTL, ATG12, ATP5PF, BBS4, BOLA3, BRF1B, BRK1, CARD14, CCNL1A, CENATAC, CEP135, CETN4, CFAP410, CHMP5B, CLK2A, COLEC12, CPB2, CPT1A2B, CPT1B, CRIPT, DAPL1, DCAF15, DCTN6, DCXR, DDO, DEF6, DEPDC5, DHRS1, DHX34, DLX3B, DNTTIP1, DRAM2, ELOB, ENDOUC, ERCC5, FABP10A, FAM169B, FAM184AA, FGFR1A, FIBPA, FNBP4, FRG1, GALT, GATC, GATD1, GEMIN7, GKUP, GLT1D1, GPATCH3, GPSM2, GRAMD1C, GSTK1, GSTP1, HDHD2, HDHD5, HERC4, HNRNPL, IFT52, IFT70, IGFBP2A, IKBKB, IKBKG, ILKAP, INPP5B, INTS3, ITFG2, ITK, KPTN, LCK, LRR1, LRRC45, MAN2C1, MATR3L1.1, MED16, MED19A, METTL14, METTL8, MOB3A, MRPL11, MRPL42, MRPS15, MUL2, NABP1A, NDUFA11, NDUFB3, NDUFB5, NDUFB9, NDUFS4, NDUFS5, NDUFS7, NIT1, NPRL2, NR1H4, NT5DC2, NXT2, OGFOD2, OGT.1, OLAH, OTOR, PARK7, PDSS1, PHYKPL, PIH1D1, PNKP, POLR3H, PPAT, PPCDC, PPIH, PRPF39, PSMB3, PTGS1, RABEPK, RBM18, RBM25B, RBM5, RBX1, RCL1, RCOR1, RNF2, RPAIN, RRAGA, RRM2B, RSRC2, RTCA, SAFB, SARNP, SDCCAG8, SDE2, SDHB, SDHC, SF3B1, SGIP1A, SGSM3, SH2D1A, SKAP1, SLC25A55A, SLC43A3A, SLC5A9, SMC4, SNAP47, SNF8 (PMID 37528559)
- SNX14, SOWAHD, SRI, SRPX2, SRSF11, TADA2A, TAF10, TAF6L, TAF7, TAF8, TARS2, TGM2B, TK2, TM2D1, TMEM269, TMEM39B, TMEM86B, TRAPPC1, TRAPPC13, TRAPPC2L, TRNAU1AP, TUSC2A, TXNDC5, U2SURP, UBE2T, UGL, UNC13D, VARS2, VPS33B, WDR41, WDR59, WDR91, XPNPEP2, ZFAND2A, ZFAT, ZNF143B, ZNF276, ZNF341, ZNF414 (PMID 37528559)

Interactions in context:
- [Hydrocarbons, Chlorinated co-treated with pentabromodiphenyl ether co-treated with perfluorooctane sulfonic acid] results in increased expression of ANK3A mRNA (PMID 37528559)
- [Hydrocarbons, Chlorinated co-treated with pentabromodiphenyl ether co-treated with perfluorooctane sulfonic acid] results in decreased expression of ANKS3 mRNA (PMID 37528559)
- [Hydrocarbons, Chlorinated co-treated with pentabromodiphenyl ether co-treated with perfluorooctane sulfonic acid] results in increased expression of APH1B mRNA (PMID 37528559)
- [Hydrocarbons, Chlorinated co-treated with pentabromodiphenyl ether co-treated with perfluorooctane sulfonic acid] results in increased expression of ARFRP1 mRNA (PMID 37528559)
- [Hydrocarbons, Chlorinated co-treated with pentabromodiphenyl ether co-treated with perfluorooctane sulfonic acid] results in increased expression of ATP6V0A2B mRNA (PMID 37528559)
- [Hydrocarbons, Chlorinated co-treated with pentabromodiphenyl ether co-treated with perfluorooctane sulfonic acid] results in decreased expression of ATXN2 mRNA (PMID 37528559)
- [Hydrocarbons, Chlorinated co-treated with pentabromodiphenyl ether co-treated with perfluorooctane sulfonic acid] results in increased expression of AXL mRNA (PMID 37528559)
- [Hydrocarbons, Chlorinated co-treated with pentabromodiphenyl ether co-treated with perfluorooctane sulfonic acid] results in decreased expression of BACH2 mRNA (PMID 37528559)
- [Hydrocarbons, Chlorinated co-treated with pentabromodiphenyl ether co-treated with perfluorooctane sulfonic acid] results in decreased expression of BBS4 mRNA (PMID 37528559)
- [Hydrocarbons, Chlorinated co-treated with pentabromodiphenyl ether co-treated with perfluorooctane sulfonic acid] results in decreased expression of BRF1B mRNA (PMID 37528559)
- [Hydrocarbons, Chlorinated co-treated with pentabromodiphenyl ether co-treated with perfluorooctane sulfonic acid] results in increased expression of C22H6ORF136 mRNA (PMID 37528559)
- [Hydrocarbons, Chlorinated co-treated with pentabromodiphenyl ether co-treated with perfluorooctane sulfonic acid] results in decreased expression of CDC27 mRNA (PMID 37528559)
- [Hydrocarbons, Chlorinated co-treated with pentabromodiphenyl ether co-treated with perfluorooctane sulfonic acid] results in increased expression of CDH5 mRNA (PMID 37528559)
- [Hydrocarbons, Chlorinated co-treated with pentabromodiphenyl ether co-treated with perfluorooctane sulfonic acid] results in increased expression of CDK14 mRNA (PMID 37528559)
- [Hydrocarbons, Chlorinated co-treated with pentabromodiphenyl ether co-treated with perfluorooctane sulfonic acid] results in increased expression of CELA1 mRNA (PMID 37528559)
- [Hydrocarbons, Chlorinated co-treated with pentabromodiphenyl ether co-treated with perfluorooctane sulfonic acid] results in increased expression of CEPT1B mRNA (PMID 37528559)
- [Hydrocarbons, Chlorinated co-treated with pentabromodiphenyl ether co-treated with perfluorooctane sulfonic acid] results in decreased expression of CLASRP mRNA (PMID 37528559)
- [Hydrocarbons, Chlorinated co-treated with pentabromodiphenyl ether co-treated with perfluorooctane sulfonic acid] results in increased expression of CPA4 mRNA (PMID 37528559)
- [Hydrocarbons, Chlorinated co-treated with pentabromodiphenyl ether co-treated with perfluorooctane sulfonic acid] results in increased expression of CPA5 mRNA (PMID 37528559)
- [Hydrocarbons, Chlorinated co-treated with pentabromodiphenyl ether co-treated with perfluorooctane sulfonic acid] results in increased expression of CPB1 mRNA (PMID 37528559)
- [Hydrocarbons, Chlorinated co-treated with pentabromodiphenyl ether co-treated with perfluorooctane sulfonic acid] results in decreased expression of CRYZL1 mRNA (PMID 37528559)
- [Petroleum analog co-treated with aroclor 1242 co-treated with Chlorodiphenyl (54% Chlorine) co-treated with aroclor 1260 co-treated with Polychlorinated Biphenyls co-treated with pentabromodiphenyl ether co-treated with perfluorooctane sulfonic acid] results in increased expression of CYP1A mRNA (PMID 23266412)
- [Hydrocarbons, Chlorinated co-treated with pentabromodiphenyl ether co-treated with perfluorooctane sulfonic acid] results in decreased expression of DDX42 mRNA (PMID 37528559)
- [Hydrocarbons, Chlorinated co-treated with pentabromodiphenyl ether co-treated with perfluorooctane sulfonic acid] results in decreased expression of DEPDC5 mRNA (PMID 37528559)
- [Hydrocarbons, Chlorinated co-treated with pentabromodiphenyl ether co-treated with perfluorooctane sulfonic acid] results in increased expression of DEPTOR mRNA (PMID 37528559)
- [Hydrocarbons, Chlorinated co-treated with pentabromodiphenyl ether co-treated with perfluorooctane sulfonic acid] results in increased expression of DIMT1L mRNA (PMID 37528559)
- [Hydrocarbons, Chlorinated co-treated with pentabromodiphenyl ether co-treated with perfluorooctane sulfonic acid] results in decreased expression of DLG1B mRNA (PMID 37528559)
- [Hydrocarbons, Chlorinated co-treated with pentabromodiphenyl ether co-treated with perfluorooctane sulfonic acid] results in increased expression of EIF4E3 mRNA (PMID 37528559)
- [Hydrocarbons, Chlorinated co-treated with pentabromodiphenyl ether co-treated with perfluorooctane sulfonic acid] results in increased expression of ELA2 mRNA (PMID 37528559)
- [Hydrocarbons, Chlorinated co-treated with pentabromodiphenyl ether co-treated with perfluorooctane sulfonic acid] results in increased expression of ELA3L mRNA (PMID 37528559)
- [Hydrocarbons, Chlorinated co-treated with pentabromodiphenyl ether co-treated with perfluorooctane sulfonic acid] results in decreased expression of ERCC5 mRNA (PMID 37528559)
- [Petroleum analog co-treated with aroclor 1242 co-treated with Chlorodiphenyl (54% Chlorine) co-treated with aroclor 1260 co-treated with Polychlorinated Biphenyls co-treated with pentabromodiphenyl ether co-treated with perfluorooctane sulfonic acid] results in increased expression of ETNK1 mRNA (PMID 23266412)
- [Hydrocarbons, Chlorinated co-treated with pentabromodiphenyl ether co-treated with perfluorooctane sulfonic acid] results in decreased expression of FAM184AA mRNA (PMID 37528559)
- [Hydrocarbons, Chlorinated co-treated with pentabromodiphenyl ether co-treated with perfluorooctane sulfonic acid] results in increased expression of FCF1 mRNA (PMID 37528559)
- [Hydrocarbons, Chlorinated co-treated with pentabromodiphenyl ether co-treated with perfluorooctane sulfonic acid] results in decreased expression of FERRY3 mRNA (PMID 37528559)
- [Hydrocarbons, Chlorinated co-treated with pentabromodiphenyl ether co-treated with perfluorooctane sulfonic acid] results in increased expression of FHL1A mRNA (PMID 37528559)
- [Hydrocarbons, Chlorinated co-treated with pentabromodiphenyl ether co-treated with perfluorooctane sulfonic acid] results in increased expression of FKBP5 mRNA (PMID 37528559)
- [Hydrocarbons, Chlorinated co-treated with pentabromodiphenyl ether co-treated with perfluorooctane sulfonic acid] results in decreased expression of FNBP4 mRNA (PMID 37528559)
- [Hydrocarbons, Chlorinated co-treated with pentabromodiphenyl ether co-treated with perfluorooctane sulfonic acid] results in increased expression of FRYL mRNA (PMID 37528559)
- [Hydrocarbons, Chlorinated co-treated with pentabromodiphenyl ether co-treated with perfluorooctane sulfonic acid] results in increased expression of GDE1 mRNA (PMID 37528559)
- [Hydrocarbons, Chlorinated co-treated with pentabromodiphenyl ether co-treated with perfluorooctane sulfonic acid] results in decreased expression of GIGYF2 mRNA (PMID 37528559)
- [Hydrocarbons, Chlorinated co-treated with pentabromodiphenyl ether co-treated with perfluorooctane sulfonic acid] results in decreased expression of GOLGA5 mRNA (PMID 37528559)
- [Hydrocarbons, Chlorinated co-treated with pentabromodiphenyl ether co-treated with perfluorooctane sulfonic acid] results in decreased expression of GPS2 mRNA (PMID 37528559)
- [Hydrocarbons, Chlorinated co-treated with pentabromodiphenyl ether co-treated with perfluorooctane sulfonic acid] results in decreased expression of GRAMD1C mRNA (PMID 37528559)
- [Hydrocarbons, Chlorinated co-treated with pentabromodiphenyl ether co-treated with perfluorooctane sulfonic acid] results in increased expression of GUCY1B1 mRNA (PMID 37528559)
- [Hydrocarbons, Chlorinated co-treated with pentabromodiphenyl ether co-treated with perfluorooctane sulfonic acid] results in decreased expression of HEATR5B mRNA (PMID 37528559)
- [Hydrocarbons, Chlorinated co-treated with pentabromodiphenyl ether co-treated with perfluorooctane sulfonic acid] results in decreased expression of HMGXB3 mRNA (PMID 37528559)
- [Hydrocarbons, Chlorinated co-treated with pentabromodiphenyl ether co-treated with perfluorooctane sulfonic acid] results in decreased expression of ICE2 mRNA (PMID 37528559)
- [Hydrocarbons, Chlorinated co-treated with pentabromodiphenyl ether co-treated with perfluorooctane sulfonic acid] results in increased expression of IFT20 mRNA (PMID 37528559)
- [Hydrocarbons, Chlorinated co-treated with pentabromodiphenyl ether co-treated with perfluorooctane sulfonic acid] results in decreased expression of IGHMBP2 mRNA (PMID 37528559)
- [Hydrocarbons, Chlorinated co-treated with pentabromodiphenyl ether co-treated with perfluorooctane sulfonic acid] results in decreased expression of IKBKG mRNA (PMID 37528559)
- [Hydrocarbons, Chlorinated co-treated with pentabromodiphenyl ether co-treated with perfluorooctane sulfonic acid] results in decreased expression of INPP5B mRNA (PMID 37528559)
- [Hydrocarbons, Chlorinated co-treated with pentabromodiphenyl ether co-treated with perfluorooctane sulfonic acid] results in decreased expression of INTS3 mRNA (PMID 37528559)
- [Hydrocarbons, Chlorinated co-treated with pentabromodiphenyl ether co-treated with perfluorooctane sulfonic acid] results in decreased expression of KHDC4 mRNA (PMID 37528559)
- [Hydrocarbons, Chlorinated co-treated with pentabromodiphenyl ether co-treated with perfluorooctane sulfonic acid] results in decreased expression of KIF7 mRNA (PMID 37528559)
- [Hydrocarbons, Chlorinated co-treated with pentabromodiphenyl ether co-treated with perfluorooctane sulfonic acid] results in increased expression of KLHDC2 mRNA (PMID 37528559)
- [Hydrocarbons, Chlorinated co-treated with pentabromodiphenyl ether co-treated with perfluorooctane sulfonic acid] results in increased expression of LDLRAP1B mRNA (PMID 37528559)
- [Hydrocarbons, Chlorinated co-treated with pentabromodiphenyl ether co-treated with perfluorooctane sulfonic acid] results in increased expression of LIX1L mRNA (PMID 37528559)
- [Hydrocarbons, Chlorinated co-treated with pentabromodiphenyl ether co-treated with perfluorooctane sulfonic acid] results in decreased expression of LUC7L3 mRNA (PMID 37528559)
- [Hydrocarbons, Chlorinated co-treated with pentabromodiphenyl ether co-treated with perfluorooctane sulfonic acid] results in increased expression of MAP2K7 mRNA (PMID 37528559)
- [Hydrocarbons, Chlorinated co-treated with pentabromodiphenyl ether co-treated with perfluorooctane sulfonic acid] results in decreased expression of MAP3K4 mRNA (PMID 37528559)
- [Hydrocarbons, Chlorinated co-treated with pentabromodiphenyl ether co-treated with perfluorooctane sulfonic acid] results in increased expression of MIEF2 mRNA (PMID 37528559)
- [Hydrocarbons, Chlorinated co-treated with pentabromodiphenyl ether co-treated with perfluorooctane sulfonic acid] results in increased expression of MLX mRNA (PMID 37528559)
- [Hydrocarbons, Chlorinated co-treated with pentabromodiphenyl ether co-treated with perfluorooctane sulfonic acid] results in increased expression of MYO5B mRNA (PMID 37528559)
- [Hydrocarbons, Chlorinated co-treated with pentabromodiphenyl ether co-treated with perfluorooctane sulfonic acid] results in decreased expression of MYOG mRNA (PMID 37528559)
- [Hydrocarbons, Chlorinated co-treated with pentabromodiphenyl ether co-treated with perfluorooctane sulfonic acid] results in decreased expression of NT5C2B mRNA (PMID 37528559)
